Pathway figure: Cardiac Metabolism and Its Interactions with Contraction, Growth, and Survival of the Cardiomyocte
Paper: Cardiac Metabolism and Its Interactions with Contraction, Growth, and Survival of the Cardiomyocte. Stephen C. Kolwicz, et al. Circ Res. ;113(5):10.1161/CIRCRESAHA.113.302095. PMC3845521, F2

Caption: Multiple accessary pathways of glucose metabolism result in the production of metabolites that do not directly contribute to energy supply but are of important biological function. Evidence has suggested that these pathways are altered in the hypertrophied, failing, ischemic, and/or diabetic heart as indicated. Glycolysis: G6P, glucose 6-phosphate; F6P, fructose 6-phosphate; F1,6BP, fructose 1,6-biphosphate; G3P, glyceraldehyde 3-phosphate. Pentose Phosphate Pathway (PPP): G6PD, glucose 6-phosphate dehydrogenase; 6-PGL, 6-phosphoglucono-δ-lactone; NADPH, nicotinamide adenine dinucleotide phosphate; 6-PG, 6-phosphogluconate; Ribulose 5-P, ribulose 5-phosphate; X5P, xylulose 5-phosphate, R5P, ribose 5-phosphate. Polyol Pathway: AR, aldose reductase. Hexosamine Biosynthetic Pathway (HBP): GFAT, glutamine fructose 6-phosphate amidotransferase; Glucosamine 6-P, glucosamine 6-phosphate; UDPGlcNAc, uridine diphosphate-N-acetylglucosamine; OGT, O-linked β-N-acetylglucosamine transferase.
